Type: synthetic organic, approved drug

Targets:
1. H1 receptor (antagonist; pIC50 7.3; guinea pig; PMID 7612054)
2. H1 receptor [HRH1] (antagonist, selective; pKi 8.6; human; PMID 19553115)

Ligand: mizolastine